Regulon: GlmR regulon
Species: Shewanella halifaxensis HAW-EB4
Database: RegPrecise 3
Biological process: Lipopolysaccharide biosynthesis
Effector: Glucosamine-6-phosphate
Regulator family: DeoR
Regulator locus tag: Shal_4286
Regulog: GlmR - Shewanellaceae
Regulator type: Transcription factor
Regulation mode: repressor
Size: 2 genes in 1 operons
Method: comparative genomics reconstruction; positions are relative to the first gene's start codon

Regulated operons:
Operon glmR-glmS
  Site: TTCTTTCGAATCGAAACTT at -32 (score 6.1)
  glmR (Shal_4286): Transcriptional regulator of glmS gene, DeoR family
  glmS (Shal_4285): Glucosamine--fructose-6-phosphate aminotransferase [isomerizing] (EC 2.6.1.16)
